One subsystem of iCHOv1, a genome-scale metabolic model of Cricetulus griseus: 9 reactions and 116 genes.

1. ATP synthase (four protons for one ATP), EC 3.6.3.14
   ADP [mitochondria] + 4 H+ [intermembrane space of mitochondria] + Phosphate [mitochondria] → ATP [mitochondria] + H2O [mitochondria] + 3 H+ [mitochondria]
   Genes: Atp5f1a and Atp5f1b and (Atp5f1c or Atp5f1d or Atp5f1e) and ATP6 and Atp5pb and (Atp5mc2 or LOC100771114 or Atp5mc1 or Atp5mc3) and Atp5pd and Atp5me and Atp5mf and (Atp5mg or LOC100769978) and Atp5pf and ATP8

2. Complex II reaction for respiratory chain
   FADH2 + Ubiquinone-10 → FAD + Ubiquinol-10  (mitochondria)

3. Glycerol 3 phosphate dehydrogenase  FAD   mitochondrial, EC 1.1.99.5, 1.1.5.3
   FAD + Glycerol 3-phosphate → Dihydroxyacetone phosphate + FADH2  (mitochondria)

4. NADH dehydrogenase, mitochondrial
   5 H+ [mitochondria] + NADH [mitochondria] + Ubiquinone-10 [mitochondria] → 4 H+ [intermembrane space of mitochondria] + NAD+ [mitochondria] + Ubiquinol-10 [mitochondria]
   Genes: Ndufa1 and Ndufa2 and (LOC100775032 or Ndufa3) and Coxfa4 and Ndufa5 and Ndufa6 and Ndufa7 and (Ndufa8 or LOC100770644) and Ndufa9 and Ndufa10 and Ndufa11 and Ndufa12 and Ndufa13 and LOC100754039 and Ndufb2 and Ndufb3 and Ndufb4 and Ndufb5 and Ndufb6 and Ndufb7 and Ndufb8 and LOC100759795 and Ndufb10 and Ndufb11 and Ndufv1 and Ndufv2 and Ndufv3 and Ndufs1 and Ndufs2 and Ndufs3 and Ndufs4 and Ndufs5 and Ndufs6 and Ndufs7 and Ndufs8 and Ndufc1 and Ndufc2 and Ndufab1 and ND1 and ND2 and ND3 and ND4 and ND4L and ND5 and ND6

5. Inorganic diphosphatase, EC 3.6.1.1
   H2O + Diphosphate → H+ + 2 Phosphate  (cytosol)
   Genes: Ppa1 or Lhpp

6. Inorganic diphosphatase, EC 3.6.1.1
   H2O + Diphosphate → H+ + 2 Phosphate  (mitochondria)
   Genes: LOC100756805

7. Cytochrome c oxidase, mitochondrial Complex IV, EC 1.9.3.1
   4 Ferrocytochrome C [mitochondria] + 8 H+ [mitochondria] + O2 [mitochondria] → 4 Ferricytochrome c [mitochondria] + 2 H2O [mitochondria] + 4 H+ [intermembrane space of mitochondria]
   Genes: COX1 and COX2 and COX3 and LOC100770670 and LOC100757022 and LOC100765757 and LOC100768321 and LOC100764001 and LOC100757101 and (LOC100766809 or LOC100768457) and 103163474 and LOC103161269 and (LOC100756540 or LOC100767351) and (LOC100764866 or LOC100772782) and LOC103158861 and (LOC100756118 or Cox7a2l) and LOC100755207 and LOC100767292 and LOC100764018 and LOC100762701 and LOC100761465 and LOC100759549 and LOC100766959 and LOC100761903 and LOC100756398 and LOC100763079 and LOC100772471 and Cox15 and LOC100758725 and LOC100758878 and LOC100768660 and LOC100769017 and LOC100767657

8. Ubiquinol-10 cytochrome c reductase, Complex III
   2 Ferricytochrome c [mitochondria] + 2 H+ [mitochondria] + Ubiquinol-10 [mitochondria] → 2 Ferrocytochrome C [mitochondria] + 4 H+ [intermembrane space of mitochondria] + Ubiquinone-10 [mitochondria]
   Genes: LOC100750822 and LOC100759002 and LOC100762374 and LOC100763175 and LOC100766032 and LOC100766805 and LOC100768142 and (LOC100771461 or LOC100765588) and LOC100774773 and CYTB

9. Cytochrome c oxidase, mitochondrial Complex IV
   4 Ferrocytochrome C [mitochondria] + 7.92 H+ [mitochondria] + O2 [mitochondria] → 4 Ferricytochrome c [mitochondria] + 1.96 H2O [mitochondria] + 4 H+ [intermembrane space of mitochondria] + 0.02 Superoxide anion [mitochondria]
   Genes: COX1 and COX2 and COX3 and LOC100770670 and LOC100757022 and LOC100765757 and LOC100768321 and LOC100764001 and LOC100757101 and (LOC100766809 or LOC100768457) and 103163474 and LOC103161269 and (LOC100756540 or LOC100767351) and (LOC100764866 or LOC100772782) and LOC103158861 and (LOC100756118 or Cox7a2l) and LOC100755207 and LOC100767292 and LOC100764018 and LOC100762701 and LOC100761465 and LOC100759549 and LOC100766959 and LOC100761903 and LOC100756398 and LOC100763079 and LOC100772471 and Cox15 and LOC100758725 and LOC100758878 and LOC100768660 and LOC100769017 and LOC100767657

Genes: Atp5f1a, Atp5f1b, Atp5f1c, Atp5f1d, Atp5f1e, ATP6, Atp5pb, Atp5mc2, LOC100771114, Atp5mc1, Atp5mc3, Atp5pd, Atp5me, Atp5mf, Atp5mg, LOC100769978, Atp5pf, ATP8, COX1, COX2, COX3, LOC100770670, LOC100757022, LOC100765757, LOC100768321, LOC100764001, LOC100757101, LOC100766809, LOC100768457, 103163474, LOC103161269, LOC100756540, LOC100767351, LOC100764866, LOC100772782, LOC103158861, LOC100756118, Cox7a2l, LOC100755207, LOC100767292, LOC100764018, LOC100762701, LOC100761465, LOC100759549, LOC100766959, LOC100761903, LOC100756398, LOC100763079, LOC100772471, Cox15, LOC100758725, LOC100758878, LOC100768660, LOC100769017, LOC100767657, LOC100750822, LOC100759002, LOC100762374, LOC100763175, LOC100766032, LOC100766805, LOC100768142, LOC100771461, LOC100765588, LOC100774773, CYTB, Ndufa1, Ndufa2, LOC100775032, Ndufa3, Coxfa4, Ndufa5, Ndufa6, Ndufa7, Ndufa8, LOC100770644, Ndufa9, Ndufa10, Ndufa11, Ndufa12, Ndufa13, LOC100754039, Ndufb2, Ndufb3, Ndufb4, Ndufb5, Ndufb6, Ndufb7, Ndufb8, LOC100759795, Ndufb10, Ndufb11, Ndufv1, Ndufv2, Ndufv3, Ndufs1, Ndufs2, Ndufs3, Ndufs4, Ndufs5, Ndufs6, Ndufs7, Ndufs8, Ndufc1, Ndufc2, Ndufab1, ND1, ND2, ND3, ND4, ND4L, ND5, ND6, Ppa1, Lhpp, LOC100756805

Subsystem: OXIDATIVE PHOSPHORYLATION